# Microtubule_polimerization
Type: phenotype
Organism: Homo sapiens
Identifier: SIGNOR-PH106

Targets:
Microtubule_polimerization (phenotype) up-regulates Neurite_outgrowth (phenotype) (indirect). PMID 28347630
Microtubule_polimerization (phenotype) up-regulates Neuron_migration (phenotype) (indirect). PMID 28347630